Signed pathway graph from BioCarta. Organism: Homo sapiens.

PIP2 activates or gives rise to (+) PIP3; IP3; DAG
IP3 activates or gives rise to (+) Ca2+
cCMP activates or gives rise to (+) PKA; AMP
PKA activates or gives rise to (+) Ca2+
ACh activates or gives rise to (+) Ach/Ach R/G-alpha-q/G-beta/G-gamma
Ach R/G-alpha-q/G-beta/G-gamma activates or gives rise to (+) Ach/Ach R/G-alpha-q/G-beta/G-gamma
Ach/Ach R/G-alpha-q/G-beta/G-gamma activates or gives rise to (+) PLCG1
PLCG1 activates or gives rise to (+) DAG
GTP activates or gives rise to (+) cGMP
HSPCA activates or gives rise to (+) NOS3
K+ activates or gives rise to (+) PI3K; K+
RYR2 activates or gives rise to (+) Ca2+
SLC7A1 activates or gives rise to (+) L-arginine
L-arginine activates or gives rise to (+) L-citrulline
VEGF/VEGF R is a complex of VEGF R, VEGF
VEGF/VEGF R activates or gives rise to (+) PI3K
PI3K activates or gives rise to (+) PIP3
PIP3 activates or gives rise to (+) PDPK1
PDPK1 activates or gives rise to (+) AKT1
bradykinin/Bradykinin receptor B2 is a complex of BDKRB2, bradykinin
bradykinin/Bradykinin receptor B2 inhibits (-) NOS3
PKG activates or gives rise to (+) PLN; TNNI1
PKG inhibits (-) Ca2+
cGMP activates or gives rise to (+) PDE2A; PDE III; PKG
PDE III activates or gives rise to (+) AMP
PDE2A activates or gives rise to (+) AMP
NO activates or gives rise to (+) Ca2+; guanylate cyclase; NO
guanylate cyclase activates or gives rise to (+) cGMP
Ca2+ activates or gives rise to (+) Ca2+
CaM/Ca ++ is a complex of CaM, Ca2+
CaM/Ca ++ activates or gives rise to (+) NOS3
NOS3 is released or formed from AKT1, CaM/Ca ++, NOS III/Caveolin-1
NOS3 activates or gives rise to (+) L-citrulline
NOS3 activates transcription of (+) NO
NOS III/Caveolin-1 is a complex of CAV1, NOS3

Genes (14): AKT1, BDKRB2, CALM3, CAV1, NOS3, PDE2A, PDPK1, PLCG1, PLN, PRKG1, RYR2, SLC7A1, TNNI1, VEGFA

Pathway: actions of nitric oxide in the heart